Organism: Homo sapiens
Source: DisGeNet, disease

Members (7):
- AXL, EED, HTRA1, NF1, SH3PXD2A, SUZ12, WT1

Category: Malignant Peripheral Nerve Sheath Tumor